anthocyanin biosynthesis

Organisms with evidence: Arabidopsis thaliana col, Freesia hybrid cultivar, Ginkgo biloba, Glycine max, Senecio, Vitis labrusca, Vitis vinifera
Source: MetaCyc

Steps:
1. a (2R,3S,4S)-leucoanthocyanidin + 2-oxoglutarate + oxygen => a (4S)- 2,3-dehydroflavan-3,4-diol + succinate + CO2 + H2O (EC 1.14.20.4; RXN-18348)
   enzyme: (2R,3S,4S)-leucoanthocyanidin dioxygenase [Arabidopsis thaliana], encoded by LDOX (At4g22880); cofactors: Fe2+
   enzyme: anthocyanidin synthase [Camellia sinensis], encoded by ANS (Q5MG47)
2. a (4S)- 2,3-dehydroflavan-3,4-diol + H+ => an anthocyanidin with a 3-hydroxy group + H2O (RXN-18349; spontaneous)
3. UDP-α-D-glucose + an anthocyanidin with a 3-hydroxy group => an anthocyanidin-3-O-β-D-glucoside + UDP + H+ (EC 2.4.1.115; 2.4.1.115-RXN)
   enzyme: anthocyanidin 3-O-glucosyltransferase [Arabidopsis thaliana], encoded by UGT78D2 (At5g17050)
   enzyme: anthocyanidin 3-O-glucosyltransferase, gene not recorded
   enzyme: anthocyanidin 3-O-glucosyltransferase [Rosa hybrid cultivar], encoded by A3GT (A8CDW6)
   enzyme: anthocyanidin 3-O-glucosyltransferase [Vitis vinifera], encoded by pGUT8

Genes (5): LDOX, ANS, UGT78D2, A3GT, pGUT8

Identifier: PWY-5125
Synonyms: cyanidin 3-O-glucoside biosynthesis
Pathway class: Anthocyanin Biosynthesis
Linked pathways: leucopelargonidin and leucocyanidin biosynthesis; (2R,3S,4S)-leucopelargonidin -> leucopelargonidin and leucocyanidin biosynthesis; (2R,3S,4S)-leucocyanidin -> leucopelargonidin and leucocyanidin biosynthesis
Expected taxonomic range: Spermatophyta
References: PMID 15860424, 16084717, 16464150, 22098678, 11130659, 3970546, 14675436, 15882656, 14561507, 12789508, 15647808, 11117881, 10938372, 11316805, 10074715, 12828368, 21318353, 8819318, 15807784, 14552794, 12586894, 12240335, 16106293, 16494872, 11820759, 15282635, 11796114, 11743081, 11960739, 18779661

Summary:
General Background

Anthocyanins are water-soluble, secondary plant products that constitute a major subgroup (about 15 to 20%) of flavonoids [Andersen06]. Almost all vascular plants possess basic anthocyanins such as pelargonidin-3-O-glucoside and cyaniding-3-O-glucoside (this pathway) responsible for the red to magenta coloration of flowers and fruits and delphinidin-3-O-glucoside (anthocyanin biosynthesis (delphinidin 3-O-glucoside)) introducing blue tones to the floral organs of plants [PMID 11130659].

Anthocyanins play important roles as pigments of flowers and fruits in numerous plants across the plant kingdom to attract insects for pollination and act as protectants against UV-B irradiation [PMID 14561507]. They also exhibit anti-oxidant activities and therefore may serve as potential anticancer [PMID 16084717] and anti-arteriosclerosis compounds in human health [PMID 15282635] [PMID 12828368] [PMID 11960739]. Anthocyanines constitute biological active metabolites that also modulate inter-species relationships being intimately connected with the co-existence of plants with, e.g. insects, mammals, and birds [PMID 11820759].

About This Pathway

Enzymes: The crucial step in this pathway is the oxidation of leucoanthocyanidins to generate respective cyanidins. Despite of intensive research over the last years (e.g. [PMID 14552794] [PMID 16106293]) this enzymatic step is still not completely understood and requires further study. Anthocyanidin synthase (ANS), a 2-oxoglutarate iron-dependent oxygenase, catalyzes the penultimate step in the biosynthesis of the anthocyanin class of flavonoids [PMID 11796114]. Anthocyanidin synthase catalyzes the in vitro conversion of leucoanthocyanidins to dihydroflavonol and flavonol intermediates (cis- and trans-isoforms) and to a minor degree anthocyanidins [Turnbull00]. Moreover, the cyanidin synthase of the gymnosperm Ginkgo biloba (ANS/FLS) has been shown to have bifunctional properties and can also act as flavonol synthase (see flavonol biosynthesis), hence catalyzing key reactions in more than one pathway [PMID 18779661].

The formation of colored anthocyanidins such as pelargonidin and cyanidin from colorless leucoanthocyanidins (leucopelargonidin, leucocyanidin) was detected by the ANS-catalyzed reaction in the presence of ferrous ion, 2-oxoglutarate and ascorbate, being followed by acidification with HCI [PMID 10074715]. It has been shown that recombinant ANSs from several model plant species, snapdragon, petunia, torenia, and maize, catalyze the formation of anthocyanidins in vitro through a 2-oxoglutarate-dependent oxidation of corresponding leucoanthocyanidins [PMID 11316805]. Assuming that the site of initial oxidation is the same for anthocyanidin and dihydroflavonol formation, evidence is presented for initial oxidation at the C-3 position of the flavonoid C-ring and for two bifurcating steps during catalysis by anthocyanidin synthase [PMID 12240335].

It is assumed that the anthocyanidin synthase proceeds via stereospecific hydroxylation at the C-3 atom of the leucocyanidins which furthermore spontaneously dehydrate and finally form stable isomers, i.e. anthocyanidin pseudobase (3-flaven-2,3-diol) [Davies06].

The other enzyme of the pathway, UDPG: flavonoid 3-O-glucosyltransferase (3-UGT) is considered as a final enzyme necessary for producing the earliest stable anthocyanin molecules in plant cells [Kitamura06]. Glucosylation is one of the most prominent modifications of compounds involved in plant secondary metabolism and often represents final steps within a pathway [PMID 15647808]. Flavonoid 3-O-glucosyltransferases catalyzing red to magenta colored anthocyanins have been identified in many plant genera such as Arabidopsis [PMID 15807784] and Gentiana [PMID 8819318].

Regulation: The flavonoid biosynthetic pathway belongs to one of the most intensely studied areas of plant secondary metabolism [PMID 11743081] and provides probably the best-investigated regulatory system in plants [PMID 15860424] [Quattrocchio06]. It has long been suggested that enzymes involved in the phenylpropanoid and flavonoid pathweay form multienzyme complexes that channel substrates towards required metabolic routes and entail a complex regulation [Stafford74] [PMID 3970546].

Anthocyanin and proanthocyanin biosynthesis is basically regulated by transcription factors with MYB or helix-loop-helix (HLH) domains and a WD40 protein. Those proteins are able to mutually interact in response to the demand of the plant resulting in the activation of corresponding structural pigmentation genes [PMID 16464150] [PMID 15882656] [PMID 12586894]. Little is known so far what regulates the regulators, but light and plant hormones have been established to be central to the expression of anthocyanin biosynthetic genes [PMID 16464150].

Transport: Anthocyanins are known to be accumulated in vacuoles where the acidic environment finally causes the alteration from colorless to colored pigments. A growing body of evidence specifies that flavonoid synthesis takes place in the cytoplasm indicating that a transport step is involved in the overall biosynthesis scheme [Kitamura06] [PMID 16464150].

Genes encoding glutathione S-transferases (GST's) linked to the sequestration of anthocyanins into the tonoplast have been found in Petunia (AN9) [PMID 10938372], carnation [PMID 12789508] and Arabidopsis (TT19) [PMID 14675436]. Besides transporters that bind to certain anthocyanins and carry them to the vacuole special intravacuolar bodies, i.e. anthocyanic vacuolar inclusions (AVIs) have been found to be involved in the transport and/or accumulation of anthocyanins. They appear to serve as anthocyanin traps concentrating the pigments (preferentially anthocyanidin 3,5-diglycosides) to a proteinaceous matrix [PMID 11117881].
